A KEGG ortholog group

Functional classification:
- KEGG Orthology (KO) > Brite Hierarchies > Protein families: signaling and cellular processes > Domain-containing proteins not elsewhere classified
- Domain-containing proteins not elsewhere classified > Zinc finger domain-containing proteins > Other zinc finger domain-containing proteins

The ortholog described above: zinc finger protein 346
KEGG ortholog K26542
Symbol: ZNF346, JAZ

Genes in model organisms:
- Homo sapiens (human): ZNF346
- Mus musculus (house mouse): Zfp346
- Rattus norvegicus (rat): Zfp346
- Danio rerio (zebrafish): znf346

References:
- Burge RG et al. Structural characterization of interactions between the double-stranded RNA-binding zinc finger protein JAZ and nucleic acids. Biochemistry 53:1495-510 (2014) PMID:24521053
- Treiber T et al. A Compendium of RNA-Binding Proteins that Regulate MicroRNA Biogenesis. Mol Cell 66:270-284.e13 (2017) PMID:28431233
